ROT2, glucan 1,3-alpha-glucosidase ROT2 (Saccharomyces cerevisiae S288c)

Lipid-related gene in the LIPID MAPS Proteome Database (LMP007070). Gene ID 852530. UniProt P38138.

Synonyms: GLS2
EC Number: 3.2.1.84
Biophysicochemical Properties: pH dependence: Optimum pH is 5.8-6.8. ;
Biophysicochemical Properties: pH dependence: Optimum pH is 5.8-6.8. {ECO:0000269 PubMed:6216253};
Catalytic Activity: Hydrolysis of terminal (1->3)-alpha-D- glucosidic links in (1->3)-alpha-D-glucans.
Enzyme Regulation: Inhibited by glucose, maltose and nigerose, and by the antibiotic deoxynojirimycin.
Function: Catalytic subunit of glucosidase 2, which cleaves sequentially the 2 innermost alpha-1,3-linked glucose residues from the Glc(2)Man(9)GlcNAc(2) oligosaccharide precursor of immature glycoproteins. {ECO:0000269 PubMed:16373354, ECO:0000269 PubMed:8910335}.
Pathway: Glycan metabolism; N-glycan metabolism.
Similarity: Belongs to the glycosyl hydrolase 31 family
Similarity: Belongs to the glycosyl hydrolase 31 family. {ECO:0000305}.
Subcellular Location: Endoplasmic reticulum .
Subcellular Location: Endoplasmic reticulum {ECO:0000269 PubMed:16373354}.
Subunit: Heterodimer of a catalytic subunit alpha (ROT2) and a subunit beta (GTB1).
KEGG pathways: Metabolic pathways; N-Glycan biosynthesis; N-glycan biosynthesis, high-mannose type; N-glycan precursor trimming; Protein processing in endoplasmic reticulum
GO function: carbohydrate binding (IEA); glucan 1,3-alpha-glucosidase activity (IMP)
GO process: carbohydrate metabolic process (IEA); fungal-type cell wall biogenesis (IMP)
GO component: endoplasmic reticulum (ISS); endoplasmic reticulum lumen (IDA); glucosidase II complex (IPI)
Domains: Gal_mutarotase_SF_dom; Glyco_hydro_31; Glyco_hydro_31_N_dom; Glycoside hydrolase superfamily